Possible Homo sapiens genes, matched automatically to the figure's text: LATS2, LATS1, NF2, MST1

Caption: When Hippo sinaling pathway is turned off, YAP/TAZ is dephosphorylated and accumulates in the nucleus, which subsequently binds to TEADs to induce gene transcription. When the Hippo pathway is on, active LATS kinases phosphorylate YAP/TAZ, leading to cytosolic retention and degradation
Paper: The roles of Hippo/YAP signaling pathway in physical therapy. Chunran Pan, et al. Cell Death Discov. 2024;10(NA). PMC11053014, F1
Pathway figure: Model of Hippo sinaling pathway in mammalian cells and the activity of Hippo sinaling pathway controls the dynamic localization of YAP/TAZ between nucleus and cytoplasm
